3,5,6-trichloro-2-pyridinol
Mus musculus, Comparative Toxicogenomics Database, MeSH C012587

3,5,6-trichloro-2-pyridinol results in increased expression of mRNA:
- Ache, Afp, Kdr, Myh6, Nefm, Nes, Pnpla6, Pou5f1 (PMID 23220036)

3,5,6-trichloro-2-pyridinol results in decreased expression of mRNA:
- Nanog, Nefm, Nes, Pnpla6 (PMID 23220036)

3,5,6-trichloro-2-pyridinol results in decreased activity of protein:
- Ache, Pnpla6 (PMID 23220036)

3,5,6-trichloro-2-pyridinol affects the expression of mRNA:
- Afp, Nes (PMID 25137620)

Interactions in context:
- 3,5,6-trichloro-2-pyridinol promotes the reaction [[Dexamethasone co-treated with 1-Methyl-3-isobutylxanthine co-treated with INS1 protein] results in increased expression of CEBPA mRNA] (PMID 32017950)
- 3,5,6-trichloro-2-pyridinol promotes the reaction [[Dexamethasone co-treated with 1-Methyl-3-isobutylxanthine co-treated with INS1 protein] results in increased expression of CEBPA protein] (PMID 32017950)
- [diethyl phthalate co-treated with Dibutyl Phthalate co-treated with butylbenzyl phthalate co-treated with diisodecyl phthalate co-treated with bis(2-propylheptyl)phthalate co-treated with bisphenol A co-treated with 3,5,6-trichloro-2-pyridinol co-treated with 3-phenoxybenzoic acid co-treated with Dichlorodiphenyl Dichloroethylene] results in increased expression of CRH mRNA (PMID 32518293)
- [diethyl phthalate co-treated with Dibutyl Phthalate co-treated with butylbenzyl phthalate co-treated with diisodecyl phthalate co-treated with bis(2-propylheptyl)phthalate co-treated with bisphenol A co-treated with 3,5,6-trichloro-2-pyridinol co-treated with 3-phenoxybenzoic acid co-treated with Dichlorodiphenyl Dichloroethylene] results in decreased expression of CRHR1 mRNA (PMID 32518293)
- [diethyl phthalate co-treated with Dibutyl Phthalate co-treated with butylbenzyl phthalate co-treated with diisodecyl phthalate co-treated with bis(2-propylheptyl)phthalate co-treated with bisphenol A co-treated with 3,5,6-trichloro-2-pyridinol co-treated with 3-phenoxybenzoic acid co-treated with Dichlorodiphenyl Dichloroethylene] results in decreased expression of CYP11A1 mRNA (PMID 32518293)
- [diethyl phthalate co-treated with Dibutyl Phthalate co-treated with butylbenzyl phthalate co-treated with diisodecyl phthalate co-treated with bis(2-propylheptyl)phthalate co-treated with bisphenol A co-treated with 3,5,6-trichloro-2-pyridinol co-treated with 3-phenoxybenzoic acid co-treated with Dichlorodiphenyl Dichloroethylene] results in decreased expression of CYP11B1 mRNA (PMID 32518293)
- [diethyl phthalate co-treated with Dibutyl Phthalate co-treated with butylbenzyl phthalate co-treated with diisodecyl phthalate co-treated with bis(2-propylheptyl)phthalate co-treated with bisphenol A co-treated with 3,5,6-trichloro-2-pyridinol co-treated with 3-phenoxybenzoic acid co-treated with Dichlorodiphenyl Dichloroethylene] results in increased expression of ESR2 mRNA (PMID 32518293)
- 3,5,6-trichloro-2-pyridinol promotes the reaction [[Dexamethasone co-treated with 1-Methyl-3-isobutylxanthine co-treated with INS1 protein] results in increased expression of FABP4 mRNA] (PMID 32017950)
- 3,5,6-trichloro-2-pyridinol promotes the reaction [[Dexamethasone co-treated with 1-Methyl-3-isobutylxanthine co-treated with INS1 protein] results in increased expression of FABP4 protein] (PMID 32017950)
- [diethyl phthalate co-treated with Dibutyl Phthalate co-treated with butylbenzyl phthalate co-treated with diisodecyl phthalate co-treated with bis(2-propylheptyl)phthalate co-treated with bisphenol A co-treated with 3,5,6-trichloro-2-pyridinol co-treated with 3-phenoxybenzoic acid co-treated with Dichlorodiphenyl Dichloroethylene] results in increased expression of FKBP5 mRNA (PMID 32518293)
- [diethyl phthalate co-treated with Dibutyl Phthalate co-treated with butylbenzyl phthalate co-treated with diisodecyl phthalate co-treated with bis(2-propylheptyl)phthalate co-treated with bisphenol A co-treated with 3,5,6-trichloro-2-pyridinol co-treated with 3-phenoxybenzoic acid co-treated with Dichlorodiphenyl Dichloroethylene] results in decreased expression of GRIN2B mRNA (PMID 32518293)
- [diethyl phthalate co-treated with Dibutyl Phthalate co-treated with butylbenzyl phthalate co-treated with diisodecyl phthalate co-treated with bis(2-propylheptyl)phthalate co-treated with bisphenol A co-treated with 3,5,6-trichloro-2-pyridinol co-treated with 3-phenoxybenzoic acid co-treated with Dichlorodiphenyl Dichloroethylene] affects the expression of HTR1A mRNA (PMID 32518293)
- [diethyl phthalate co-treated with Dibutyl Phthalate co-treated with butylbenzyl phthalate co-treated with diisodecyl phthalate co-treated with bis(2-propylheptyl)phthalate co-treated with bisphenol A co-treated with 3,5,6-trichloro-2-pyridinol co-treated with 3-phenoxybenzoic acid co-treated with Dichlorodiphenyl Dichloroethylene] results in increased expression of HTR2A mRNA (PMID 32518293)
- [3,5,6-trichloro-2-pyridinol co-treated with 1-Methyl-3-isobutylxanthine co-treated with INS1 protein] results in increased expression of PPARG protein (PMID 32017950)
- 3,5,6-trichloro-2-pyridinol promotes the reaction [[Dexamethasone co-treated with 1-Methyl-3-isobutylxanthine co-treated with INS1 protein] results in increased expression of PPARG mRNA] (PMID 32017950)
- [diethyl phthalate co-treated with Dibutyl Phthalate co-treated with butylbenzyl phthalate co-treated with diisodecyl phthalate co-treated with bis(2-propylheptyl)phthalate co-treated with bisphenol A co-treated with 3,5,6-trichloro-2-pyridinol co-treated with 3-phenoxybenzoic acid co-treated with Dichlorodiphenyl Dichloroethylene] results in decreased expression of MC2R mRNA (PMID 32518293)
- [diethyl phthalate co-treated with Dibutyl Phthalate co-treated with butylbenzyl phthalate co-treated with diisodecyl phthalate co-treated with bis(2-propylheptyl)phthalate co-treated with bisphenol A co-treated with 3,5,6-trichloro-2-pyridinol co-treated with 3-phenoxybenzoic acid co-treated with Dichlorodiphenyl Dichloroethylene] affects the expression of NR3C1 mRNA (PMID 32518293)
- [diethyl phthalate co-treated with Dibutyl Phthalate co-treated with butylbenzyl phthalate co-treated with diisodecyl phthalate co-treated with bis(2-propylheptyl)phthalate co-treated with bisphenol A co-treated with 3,5,6-trichloro-2-pyridinol co-treated with 3-phenoxybenzoic acid co-treated with Dichlorodiphenyl Dichloroethylene] results in decreased expression of NR3C2 mRNA (PMID 32518293)
- [diethyl phthalate co-treated with Dibutyl Phthalate co-treated with butylbenzyl phthalate co-treated with diisodecyl phthalate co-treated with bis(2-propylheptyl)phthalate co-treated with bisphenol A co-treated with 3,5,6-trichloro-2-pyridinol co-treated with 3-phenoxybenzoic acid co-treated with Dichlorodiphenyl Dichloroethylene] results in increased expression of OXT mRNA (PMID 32518293)
- [diethyl phthalate co-treated with Dibutyl Phthalate co-treated with butylbenzyl phthalate co-treated with diisodecyl phthalate co-treated with bis(2-propylheptyl)phthalate co-treated with bisphenol A co-treated with 3,5,6-trichloro-2-pyridinol co-treated with 3-phenoxybenzoic acid co-treated with Dichlorodiphenyl Dichloroethylene] results in increased expression of OXTR mRNA (PMID 32518293)

Effects on cell and tissue processes:
- 3,5,6-trichloro-2-pyridinol affects cell population proliferation, in Embryonic Stem Cells, Cell Line (PMID 25137620)
- 3,5,6-trichloro-2-pyridinol results in increased cellular metabolic process, in 3T3-L1 Cells (PMID 32017950)
- 3,5,6-trichloro-2-pyridinol affects the reaction [[Dexamethasone co-treated with 1-Methyl-3-isobutylxanthine co-treated with INS1 protein] results in increased fat cell differentiation], in 3T3-L1 Cells (PMID 32017950)
- 3,5,6-trichloro-2-pyridinol affects the reaction [[Dexamethasone co-treated with 1-Methyl-3-isobutylxanthine co-treated with INS1 protein] results in increased lipid droplet formation], in 3T3-L1 Cells (PMID 32017950)
- [diethyl phthalate co-treated with Dibutyl Phthalate co-treated with butylbenzyl phthalate co-treated with diisodecyl phthalate co-treated with bis(2-propylheptyl)phthalate co-treated with bisphenol A co-treated with 3,5,6-trichloro-2-pyridinol co-treated with 3-phenoxybenzoic acid co-treated with Dichlorodiphenyl Dichloroethylene] results in increased positive regulation of locomotion involved in locomotory behavior (PMID 32518293)
- [diethyl phthalate co-treated with Dibutyl Phthalate co-treated with butylbenzyl phthalate co-treated with diisodecyl phthalate co-treated with bis(2-propylheptyl)phthalate co-treated with bisphenol A co-treated with 3,5,6-trichloro-2-pyridinol co-treated with 3-phenoxybenzoic acid co-treated with Dichlorodiphenyl Dichloroethylene] results in increased positive regulation of organ growth, in Adrenal Glands (PMID 32518293)
- [diethyl phthalate co-treated with Dibutyl Phthalate co-treated with butylbenzyl phthalate co-treated with diisodecyl phthalate co-treated with bis(2-propylheptyl)phthalate co-treated with bisphenol A co-treated with 3,5,6-trichloro-2-pyridinol co-treated with 3-phenoxybenzoic acid co-treated with Dichlorodiphenyl Dichloroethylene] results in decreased social behavior (PMID 32518293)
- [diethyl phthalate co-treated with Dibutyl Phthalate co-treated with butylbenzyl phthalate co-treated with diisodecyl phthalate co-treated with bis(2-propylheptyl)phthalate co-treated with bisphenol A co-treated with 3,5,6-trichloro-2-pyridinol co-treated with 3-phenoxybenzoic acid co-treated with Dichlorodiphenyl Dichloroethylene] affects swimming behavior (PMID 32518293)
